Organism: Mus musculus
Source: CORUM
Purification: coimmunoprecipitation
Reference: PMID 15920471

Subunits (3):
- Tal1 (T cell acute lymphocytic leukemia 1): T-cell acute lymphocytic leukemia protein 1 homolog
- Ldb1 (LIM domain binding 1): LIM domain-binding protein 1
- Gata1 (GATA binding protein 1): Erythroid transcription factor

Complex: Gata1-Ldb1-Tal1 complex
Strong GATA-1 binding and a clear enrichment for TAL-1 binding were detected at the EKLF enhancer, providing evidence for a role as transcriptional activator for the Gata1-Ldb1-Tal1 complex.
Functions: positive regulation of transcription, DNA-templated; cell differentiation; nucleus
